Common regular pathways of ncRNAs
The regulatory network of epithelial-mesenchymal transition-associated non-coding RNAs in thyroid cancer: molecular mechanisms, clinical implications, and therapeutic strategies. Rui Zhao, et al. Front Oncol. 2025;15(NA). PMC12171307, F3

Common regular pathways of ncRNAs. This figure depicts the cross-cutting regular pathways of miRNAs, circRNAs and lncRNAs in EMT transcription factors, EMT signaling pathways, cellular phenotypes and epigenetics

Possible Homo sapiens genes, matched automatically to the figure's text: MYB, LINC01816, HAS2, CRABP2, LINC00092, MIR4319, E2F2, LINC00460, TNIK, SMAD4, CDH1, CDH2, AKT3, CCL18, HEY2, MIR599, SLC26A4-AS1, CDK2, CTNNB1, PORCN, FZD6, LRP6, SLPI, SMAD2, SMAD3, SMAD1, SMAD5, PSMB8, MTOR, ALX4, CXCL12, PARD3, PTEN, STAT3, JAK2, MIR630, TYMSOS
